References for The Neurotransmitter:Sodium Symporter (NSS) Family (TC 2.A.22) (part 2 of 2)

Kortagere S., Fontana AC., Rose DR. and Mortensen OV. (2013). Identification of an allosteric modulator of the serotonin transporter with novel mechanism of action. Neuropharmacology. 72:282-90.
Kowalczuk, S., A. Bröer, N. Tietze, J.M. Vanslambrouck, J.E. Rasko, and S. Bröer. (2008). A protein complex in the brush-border membrane explains a Hartnup disorder allele. FASEB J. 22: 2880-2887.
Kragholm, B., T. Kvist, K.K. Madsen, L. Jørgensen, S.B. Vogensen, A. Schousboe, R.P. Clausen, A.A. Jensen, and H. Bräuner-Osborne. (2013). Discovery of a subtype selective inhibitor of the human betaine/GABA transporter 1 (BGT-1) with a non-competitive pharmacological profile. Biochem Pharmacol 86: 521-528.
Kraut, J.A. and G. Sachs. (2005). Hartnup disorder: unraveling the mystery. Trends Pharmacol Sci 26: 53-55.
Krishnamurthy, H. and E. Gouaux. (2012). X-ray structures of LeuT in substrate-free outward-open and apo inward-open states. Nature 481: 469-474.
Krout, D., A.B. Pramod, R.A. Dahal, M.J. Tomlinson, B. Sharma, J.D. Foster, M.F. Zou, C. Boatang, A.H. Newman, J.R. Lever, R.A. Vaughan, and L.K. Henry. (2017). Inhibitor mechanisms in the S1 binding site of the dopamine transporter defined by multi-site molecular tethering of photoactive cocaine analogs. Biochem Pharmacol. [Epub: Ahead of Print]
Kukułowicz, J., A. Siwek, M. Wolak, A. Bröer, A. Yadav, S. Bröer, and M. Bajda. (2024). Insight into the Structure of the Neutral Amino Acid Transporter BAT2 Enabled the Discovery of Tiagabine as an Inhibitor. ACS Chem Neurosci. [Epub: Ahead of Print]
Kurth, I., N. Yamaguchi, C. Andreu-Agullo, H.S. Tian, S. Sridhar, S. Takeda, F.C. Gonsalves, J.M. Loo, A. Barlas, K. Manova-Todorova, R. Busby, J.C. Bendell, J. Strauss, M. Fakih, A.J. McRee, A.E. Hendifar, L.S. Rosen, A. Cercek, R. Wasserman, M. Szarek, S.L. Spector, S. Raza, M.F. Tavazoie, and S.F. Tavazoie. (2021). Therapeutic targeting of SLC6A8 creatine transporter suppresses colon cancer progression and modulates human creatine levels. Sci Adv 7: eabi7511.
Lambert, I.H. (2004). Regulation of the cellular content of the organic osmolyte taurine in mammalian cells. Neurochem Res 29: 27-63.
Larsen, M.B., A.C. Fontana, L.G. Magalhães, V. Rodrigues, and O.V. Mortensen. (2011). A catecholamine transporter from the human parasite Schistosoma mansoni with low affinity for psychostimulants. Mol Biochem Parasitol 177: 35-41.
Le Guellec, B., F. Rousseau, M. Bied, and S. Supplisson. (2022). Flux coupling, not specificity, shapes the transport and phylogeny of SLC6 glycine transporters. Proc. Natl. Acad. Sci. USA 119: e2205874119.
Lee, W.J., S.J. Kim, W.K. Lee, J.H. Han, and S.H. Cha. (2025). Clonorchis sinensis dopamine transporter (CsDAT) facilitates dopamine uptake. Parasites Hosts Dis 63: 215-227.
Li, Y., Y. Zhao, X. Huang, X. Lin, Y. Guo, D. Wang, C. Li, and D. Wang. (2013). Serotonin control of thermotaxis memory behavior in nematode Caenorhabditis elegans. PLoS One 8: e77779.
Licht, J.A., S.P. Berry, M.A. Gutierrez, and R. Gaudet. (2024). They all rock: A systematic comparison of conformational movements in LeuT-fold transporters. bioRxiv.
Licht, J.A., S.P. Berry, M.A. Gutierrez, and R. Gaudet. (2024). They all rock: A systematic comparison of conformational movements in LeuT-fold transporters. Structure. [Epub: Ahead of Print]
Lin, Z. and G.R. Uhl. (2005). Proline mutations induce negative-dosage effects on uptake velocity of the dopamine transporter. J Neurochem 94: 276-287.
Liu, M., R.L. Russell, L. Beigelman, R.E. Handschumacher, and G. Pizzorno. (1999). β-alanine and α-fluoro-β-alanine concentrative transport in rat hepatocytes is mediated by GABA transporter GAT-2. Am. J. Physiol. 276: G206-210.
Luethi, D., J. Maier, D. Rudin, D. Szöllősi, T.J.F. Angenoorth, S. Stankovic, M. Schittmayer, I. Burger, J.W. Yang, K. Jaentsch, M. Holy, A.K. Das, M. Brameshuber, G.A. Camacho-Hernandez, A. Casiraghi, A.H. Newman, O. Kudlacek, R. Birner-Gruenberger, T. Stockner, G.J. Schütz, and H.H. Sitte. (2022). Phosphatidylinositol 4,5-bisphosphate (PIP) facilitates norepinephrine transporter dimerization and modulates substrate efflux. Commun Biol 5: 1259.
Luo, J., W. Wen, J. Chen, X. Zeng, P. Wang, and S. Xu. (2023). Differences in tissue distribution ability of evodiamine and dehydroevodiamine are due to the dihedral angle of the molecule stereo-structure. Front Pharmacol 14: 1109279.
Lygate, C.A., H.A. Lake, D.J. McAndrew, S. Neubauer, and S. Zervou. (2022). Influence of homoarginine on creatine accumulation and biosynthesis in the mouse. Front Nutr 9: 969702.
Lynagh T., Khamu TS. and Bryan-Lluka LJ. (2014). Extracellular loop 3 of the noradrenaline transporter contributes to substrate and inhibitor selectivity. Naunyn Schmiedebergs Arch Pharmacol. 387(1):95-107.
Malinauskaite L., Quick M., Reinhard L., Lyons JA., Yano H., Javitch JA. and Nissen P. (2014). A mechanism for intracellular release of Na+ by neurotransmitter/sodium symporters. Nat Struct Mol Biol. 21(11):1006-12.
Matskevitch, I., C.A. Wagner, C. Stegan, S. Bröer, B. Noll, T. Risler, H.M. Kwon, J.S. Handler, S. Waldegger, A.E. Busch, and F. Lang. (1999). Functional characterization of the betaine/γ-aminobutyric acid transporter BGT-1 expressed in Xenopus oocytes. J. Biol. Chem. 274: 16709-16716.
McCoy, K.E., X. Zhou, and P.D. Vize. (2008). Collectrin/tmem27 is expressed at high levels in all segments of the developing Xenopus pronephric nephron and in the Wolffian duct. Gene Expr Patterns 8: 271-274.
Meinild, A.-K., H.H. Sitte, and U. Gether. (2004). Zinc potentiates an uncoupled anion conductance associated with the dopamine transporter. J. Biol. Chem. 279: 49671-49679.
Mercer, M.K., J.W. Revels, L.C. Blacklock, K.P. Banks, L.S. Johnson, D.H. Lewis, P.H. Kuo, S. Wilson, and S. Elojeimy. (2024). Practical Overview of I-Ioflupane Imaging in Parkinsonian Syndromes. Radiographics 44: e230133.
Merkle, P.S., K. Gotfryd, M.A. Cuendet, K.Z. Leth-Espensen, U. Gether, C.J. Loland, and K.D. Rand. (2018). Substrate-modulated unwinding of transmembrane helices in the NSS transporter LeuT. Sci Adv 4: eaar6179.
Miszner, A., A. Peres, M. Castagna, S. Bettè, S. Giovannardi, F. Cherubino, and E. Bossi. (2007). Structural and functional basis of amino acid specificity in the invertebrate cotransporter KAAT1. J. Physiol. 581: 899-913.
Mostyn, S.N., K.A. Wilson, A. Schumann-Gillett, Z.J. Frangos, S. Shimmon, T. Rawling, R.M. Ryan, M.L. O''Mara, and R.J. Vandenberg. (2019). Identification of an allosteric binding site on the human glycine transporter, GlyT2, for bioactive lipid analgesics. Elife 8:.
Motiwala, Z., N.G. Aduri, H. Shaye, G.W. Han, J.H. Lam, V. Katritch, V. Cherezov, and C. Gati. (2022). Structural basis of GABA reuptake inhibition. Nature 606: 820-826.
Müller, H.K., O. Wiborg, and J. Haase. (2006). Subcellular redistribution of the serotonin transporter by secretory carrier membrane protein 2. J. Biol. Chem. 281: 28901-28909.
Nakanishi, T., Y. Fukuyama, M. Fujita, Y. Shirasaka, and I. Tamai. (2011). Carnitine Precursor γ-Butyrobetaine is a Novel Substrate of the Na+- and Cl--dependent GABA Transporter Gat2. Drug Metab Pharmacokinet 26: 632-636.
Nass, R., M.K. Hahn, T. Jessen, P.W. McDonald, L. Carvelli, and R.D. Blakely. (2005). A genetic screen in Caenorhabditis elegans for dopamine neuron insensitivity to 6-hydroxydopamine identifies dopamine transporter mutants impacting transporter biosynthesis and trafficking. J Neurochem 94: 774-785.
Nayak, S.R., D. Joseph, G. Höfner, A. Dakua, A. Athreya, K.T. Wanner, B.I. Kanner, and A. Penmatsa. (2023). Cryo-EM structure of GABA transporter 1 reveals substrate recognition and transport mechanism. Nat Struct Mol Biol. [Epub: Ahead of Print]
Neubauer, H.A., C.G. Hansen, and O. Wiborg. (2006). Dissection of an allosteric mechanism on the serotonin transporter: a cross-species study. Mol Pharmacol 69: 1242-1250.
Nichols, A.L., Z. Blumenfeld, L. Luebbert, H.J. Knox, A.K. Muthusamy, J.S. Marvin, C.H. Kim, S.N. Grant, D.P. Walton, B.N. Cohen, R. Hammar, L. Looger, P. Artursson, D.A. Dougherty, and H.A. Lester. (2023). Selective Serotonin Reuptake Inhibitors within Cells: Temporal Resolution in Cytoplasm, Endoplasmic Reticulum, and Membrane. J. Neurosci. [Epub: Ahead of Print]
Noskov, S.Y., and B. Roux (2008). Control of ion selectivity in LeuT: two Na+ binding sites with two different mechanisms. J. Mol. Biol. 377: 804-818.
Nwosu, G., F. Mermer, C. Flamm, S. Poliquin, W. Shen, K. Rigsby, and J.Q. Kang. (2022). 4-Phenylbutyrate restored γ-aminobutyric acid uptake and reduced seizures in patient variant-bearing cell and mouse models. Brain Commun 4: fcac144.
Ortman, C.S. and J.M. Baltz. (2023). The cell volume-regulatory glycine transporter GLYT1 is activated following metallopeptidase-mediated detachment of the oocyte from the zona pellucida. Mol Reprod Dev. [Epub: Ahead of Print]
Paczkowski, F.A. and L.J. Bryan-Lluka. (2004). Role of proline residues in the expression and function of the human noradrenaline transporter. J Neurochem 88: 203-211.
Pak, K., S. Seo, M.J. Lee, H.J. Im, K. Kim, and I.J. Kim. (2022). Limited power of dopamine transporter mRNA mapping for predicting dopamine transporter availability. Synapse e22226. [Epub: Ahead of Print]
Palazzolo, L., C. Paravicini, T. Laurenzi, S. Adobati, S. Saporiti, U. Guerrini, E. Gianazza, C. Indiveri, C.M.H. Anderson, D.T. Thwaites, and I. Eberini. (2019). SLC6A14, a Pivotal Actor on Cancer Stage: When Function Meets Structure. SLAS Discov 2472555219867317. [Epub: Ahead of Print]
Paudel, S., E. Kim, A. Zhu, S. Acharya, X. Min, S.H. Cheon, and K.M. Kim. (2021). Structural Requirements for Modulating 4-Benzylpiperidine Carboxamides from Serotonin/Norepinephrine Reuptake Inhibitors to Triple Reuptake Inhibitors. Biomol Ther (Seoul). [Epub: Ahead of Print]
Paudel, S., S. Wang, E. Kim, D. Kundu, X. Min, C.Y. Shin, and K.M. Kim. (2021). Design, Synthesis, and Functional Evaluation of 1, 5-Disubstituted Tetrazoles as Monoamine Neurotransmitter Reuptake Inhibitors. Biomol Ther (Seoul). [Epub: Ahead of Print]
Pedersen AV., Andreassen TF. and Loland CJ. (2014). A conserved salt bridge between transmembrane segments 1 and 10 constitutes an extracellular gate in the dopamine transporter. J Biol Chem. 289(50):35003-14.
Perez, C. and C. Ziegler. (2013). Mechanistic aspects of sodium-binding sites in LeuT-like fold symporters. Biol Chem 394: 641-648.
Pilkay, S., M. Nolasco, S. Nunes, A. Riffer, D. Femia, D. Halevy, T. Veerman, S. Heiland, N. Suwannimit, N. Trexler, and B. Gump. (2024). SLC6A4 gene variants moderate associations between childhood food insecurity and adolescent mental health. Brain Behav 14: e3426.
Piniella, D., E. Martínez-Blanco, D. Bartolomé-Martín, A.B. Sanz-Martos, and F. Zafra. (2021). Identification by proximity labeling of novel lipidic and proteinaceous potential partners of the dopamine transporter. Cell Mol Life Sci. [Epub: Ahead of Print]
Ponzoni, L., S. Zhang, M.H. Cheng, and I. Bahar. (2018). Shared dynamics of LeuT superfamily members and allosteric differentiation by structural irregularities and multimerization. Philos Trans R Soc Lond B Biol Sci 373:.
Preising, M.N., B. Görg, C. Friedburg, N. Qvartskhava, B.S. Budde, M. Bonus, M.R. Toliat, C. Pfleger, J. Altmüller, D. Herebian, M. Beyer, H.J. Zöllner, H.J. Wittsack, J. Schaper, D. Klee, U. Zechner, P. Nürnberg, J. Schipper, A. Schnitzler, H. Gohlke, B. Lorenz, D. Häussinger, and H.J. Bolz. (2019). Biallelic mutation of human encoding the taurine transporter TAUT is linked to early retinal degeneration. FASEB J. fj201900914RR. [Epub: Ahead of Print]
Qin, G., Y. Zhang, and S.K. Yao. (2020). Serotonin transporter and cholecystokinin in diarrhea-predominant irritable bowel syndrome: Associations with abdominal pain, visceral hypersensitivity and psychological performance. World J Clin Cases 8: 1632-1641.
Quick, M. and B.R. Stevens. (2001). Amino acid transporter CAATCH1 is also an amino acid-gated cation channel. J. Biol. Chem. 276: 33413-33418.
Quick, M., H. Yano, N.R. Goldberg, L. Duan, T. Beuming, L. Shi, H. Weinstein, and J.A. Javitch. (2006). State-dependent conformations of the translocation pathway in the tyrosine transporter Tyt1, a novel neurotransmitter:sodium symporter from Fusobacterium nucleatum. J. Biol. Chem. 281: 26444-26454.
Ramamoorthy, S. and R.D. Blakely. (1999). Phosphorylation and sequestration of serotonin transporters differentially modulated by psychostimulants. Science 285: 763-766.
Rappold, P.M., M. Cui, A.S. Chesser, J. Tibbett, J.C. Grima, L. Duan, N. Sen, J.A. Javitch, and K. Tieu. (2011). Paraquat neurotoxicity is mediated by the dopamine transporter and organic cation transporter-3. Proc. Natl. Acad. Sci. USA 108: 20766-20771.
Rasmussen, S.G.F., F.I. Carroll, M.J. Maresch, A.D. Jensen, C.G. Tate, and U. Gether. (2001). Biophysical characterization of the cocaine binding pocket in the serotonin transporter using a fluorescent cocaine analogue as a molecular reporter. J. Biol. Chem. 276: 4717-4723.
Reizer, J., A. Reizer, and M.H. Saier, Jr. (1994). A functional superfamily of sodium/solute symporters. Biochim. Biophys. Acta 1197: 133-166.
Rimoldi, S., E. Bossi, S. Harpaz, A.G. Cattaneo, G. Bernardini, M. Saroglia, and G. Terova. (2015). Intestinal B(0)AT1 (SLC6A19) and PEPT1 (SLC15A1) mRNA levels in European sea bass (Dicentrarchus labrax) reared in fresh water and fed fish and plant protein sources. J Nutr Sci 4: e21.
Rogala-Koziarska, K., &.#.3.2.1.;. Samluk, and K.A. Nałęcz. (2019). Amino acid transporter SLC6A14 depends on heat shock protein HSP90 in trafficking to the cell surface. Biochim. Biophys. Acta. Mol. Cell Res 1866: 1544-1555.
Rong, Z., F. Li, R. Zhang, S. Niu, X. Di, L. Ni, and C. Liu. (2023). Ant-Neointimal Formation Effects of SLC6A6 in Preventing Vascular Smooth Muscle Cell Proliferation and Migration via Wnt/β-Catenin Signaling. Int J Mol Sci 24:.
Rudnick G., Kramer R., Blakely RD., Murphy DL. and Verrey F. (2014). The SLC6 transporters: perspectives on structure, functions, regulation, and models for transporter dysfunction. Pflugers Arch. 466(1):25-42.
Saenz, J., O. Yao, E. Khezerlou, M. Aggarwal, X. Zhou, D.J. Barker, E. DiCicco-Bloom, and P.Y. Pan. (2023). Cocaine-regulated trafficking of dopamine transporters in cultured neurons revealed by a pH sensitive reporter. iScience 26: 105782.
Sahai, M.A., C. Davidson, G. Khelashvili, V. Barrese, N. Dutta, H. Weinstein, and J. Opacka-Juffry. (2016). Combined in vitro and in silico approaches to the assessment of stimulant properties of novel psychoactive substances - The case of the benzofuran 5-MAPB. Prog Neuropsychopharmacol Biol Psychiatry. [Epub: Ahead of Print]
Santarelli, S., K.V. Wagner, C. Labermaier, A. Uribe, C. Dournes, G. Balsevich, J. Hartmann, M. Masana, F. Holsboer, A. Chen, M.B. Müller, and M.V. Schmidt. (2015). SLC6A15, a novel stress vulnerability candidate, modulates anxiety and depressive-like behavior: involvement of the glutamatergic system. Stress 1-8. [Epub: Ahead of Print]
Sarmiento-Jiménez, J., R. Felipe, E. Núñez, A. Ferrando-Muñoz, C. Benito-Muñoz, F. Gago, J. Vázquez, E. Camafeita, E. Clement, B. Wilson, and B. López-Corcuera. (2025). A New GlyT2 Variant Associated with Hyperekplexia. Int J Mol Sci 26:.
Savchenko, A., G. Targa, Z. Fesenko, D. Leo, R.R. Gainetdinov, and I. Sukhanov. (2023). Dopamine Transporter Deficient Rodents: Perspectives and Limitations for Neuroscience. Biomolecules 13:.
Schlessinger, A., E. Geier, H. Fan, J.J. Irwin, B.K. Shoichet, K.M. Giacomini, and A. Sali. (2011). Structure-based discovery of prescription drugs that interact with the norepinephrine transporter, NET. Proc. Natl. Acad. Sci. USA 108: 15810-15815.
Schwartz, J.W., G. Novarino, D.W. Piston, and L.J. DeFelice.
(2005). Substrate binding stoichiometry and kinetics of the norepinephrine transporter. J. Biol. Chem. 280: 19177-19184.
Scruggs, S.M., S. Disatian, and E.C. Orton. (2010). Serotonin transmembrane transporter is down-regulated in late-stage canine degenerative mitral valve disease. J Vet Cardiol 12: 163-169.
Sealover, N.R., B. Felts, C.P. Kuntz, R.E. Jarrard, G.H. Hockerman, E.L. Barker, and L.K. Henry. (2016). The external gate of the human and Drosophila serotonin transporters requires a basic/acidic amino acid pair for 3,4-methylenedioxymethamphetamine (MDMA) translocation and the induction of substrate efflux. Biochem Pharmacol 120: 46-55.
Seyer, P., F. Vandermoere, E. Cassier, J. Bockaert, and P. Marin. (2016). Physical and functional interactions between the serotonin transporter and the neutral amino acid transporter ASCT2. Biochem. J. 473: 1953-1965.
Shekar, A., J.I. Aguilar, G. Galli, N.V. Cozzi, S.D. Brandt, A.E. Ruoho, M.H. Baumann, H.J.G. Matthies, and A. Galli. (2017). Atypical dopamine efflux caused by 3,4-methylenedioxypyrovalerone (MDPV) via the human dopamine transporter. J Chem Neuroanat 83-84: 69-74.
Singer, D., S.M. Camargo, T. Ramadan, M. Schäfer, L. Mariotta, B. Herzog, K. Huggel, D. Wolfer, S. Werner, J.M. Penninger, and F. Verrey. (2012). Defective intestinal amino acid absorption in Ace2 null mice. Am. J. Physiol. Gastrointest Liver Physiol 303: G686-695.
Sloan, J. and S. Mager. (1999). Cloning and functional expression of a human Na+ and Cl--dependent neutral and cationic amino acid transporter B0+. J. Biol. Chem. 274: 23740-23745.
Smith, H.N., D.N. Jones, E.L. Munger, P.R. Hof, C.C. Sherwood, and M.A. Raghanti. (2025). Distribution of Serotonergic Transporter Innervation in the Nucleus Accumbens and Ventral Pallidum Is Highly Conserved Among Primates. J Comp Neurol 533: e70083.
Snow, R.J. and R.M. Murphy. (2001). Creatine and the creatine transporter: a review. Mol. Cell Biochem 224: 169-181.
Sogawa, C., C. Mitsuhata, K. Kumagai-Morioka, N. Sogawa, K. Ohyama, K. Morita, K. Kozai, T. Dohi, and S. Kitayama. (2010). Expression and function of variants of human catecholamine transporters lacking the fifth transmembrane region encoded by exon 6. PLoS One 5: e11945.
Sohail, A., K. Jayaraman, S. Venkatesan, K. Gotfryd, M. Daerr, U. Gether, C.J. Loland, K.T. Wanner, M. Freissmuth, H.H. Sitte, W. Sandtner, and T. Stockner. (2016). The Environment Shapes the Inner Vestibule of LeuT. PLoS Comput Biol 12: e1005197.
Sorkina, T., M.H. Cheng, T.R. Bagalkot, C. Wallace, S.C. Watkins, I. Bahar, and A. Sorkin. (2021). Direct coupling of oligomerization and oligomerization-driven endocytosis of the dopamine transporter to its conformational mechanics and activity. J. Biol. Chem. 100430. [Epub: Ahead of Print]
Sorkina, T., S. Ma, M.B. Larsen, S.C. Watkins, and A. Sorkin. (2018). Small molecule induced oligomerization, clustering and clathrin-independent endocytosis of the dopamine transporter. Elife 7:.
Srivastava, D.K., V. Navratna, D.K. Tosh, A. Chinn, M.F. Sk, E. Tajkhorshid, K.A. Jacobson, and E. Gouaux. (2024). Structure of the human dopamine transporter and mechanisms of inhibition. Nature 632: 672-677.
Stolzenberg, S., Z. Li, M. Quick, L. Malinauskaite, P. Nissen, H. Weinstein, J.A. Javitch, and L. Shi. (2017). The Role of TM5 in Na2 Release and the Conformational Transition of Neurotransmitter:Sodium Symporters toward the Inward-Open State. J. Biol. Chem. [Epub: Ahead of Print]
Sucic, S. and L.J. Bryan-Lluka. (2007). Investigation of the functional roles of the MELAL and GQXXRXG motifs of the human noradrenaline transporter using cysteine mutants. Eur J Pharmacol 556: 27-35.
Supplisson, S. and M.J. Roux. (2002). Why glycine transporters have different stoichiometries. FEBS Lett. 529: 93-101.
Sweeney, C.G., B.P. Tremblay, T. Stockner, H.H. Sitte, and H.E. Melikian. (2016). Dopamine Transporter Amino- and Carboxy-Termini Synergistically Contribute to Substrate and Inhibitor Affinities. J. Biol. Chem. [Epub: Ahead of Print]
Szöllősi, D. and T. Stockner. (2021). Investigating the Mechanism of Sodium Binding to SERT Using Direct Simulations. Front Cell Neurosci 15: 673782.
Takanaga, H., B. Mackenzie, Y. Suzuki, and M.A. Hediger. (2005). Identification of mammalian proline transporter SIT1 (SLC6A20) with characteristics of classical system imino. J. Biol. Chem. 280: 8974-8984.
Tavoulari, S., A.N. Rizwan, L.R. Forrest, and G. Rudnick. (2011). Reconstructing a chloride-binding site in a bacterial neurotransmitter transporter homologue. J. Biol. Chem. 286: 2834-2842.
Tavoulari, S., E. Margheritis, A. Nagarajan, D.C. DeWitt, Y.W. Zhang, E. Rosado, S. Ravera, E. Rhoades, L.R. Forrest, and G. Rudnick. (2015). Two Na+ Sites Control Conformational Change in a Neurotransmitter Transporter Homolog. J. Biol. Chem. [Epub: Ahead of Print]
Thal, L.B., I.D. Tomlinson, M.A. Quinlan, O. Kovtun, R.D. Blakely, and S.J. Rosenthal. (2018). Single Quantum Dot Imaging Reveals PKCβ-Dependent Alterations in Membrane Diffusion and Clustering of an Attention-Deficit Hyperactivity Disorder/Autism/Bipolar Disorder-Associated Dopamine Transporter Variant. ACS Chem Neurosci. [Epub: Ahead of Print]
Tomi, M., A. Tajima, M. Tachikawa, and K. Hosoya. (2008). Function of taurine transporter (Slc6a6/TauT) as a GABA transporting protein and its relevance to GABA transport in rat retinal capillary endothelial cells. Biochim. Biophys. Acta. 1778: 2138-2142.
Trotschel C., Follmann M., Nettekoven JA., Mohrbach T., Forrest LR., Burkovski A., Marin K. and Kramer R. (2008). Methionine uptake in Corynebacterium glutamicum by MetQNI and by MetPS, a novel methionine and alanine importer of the NSS neurotransmitter transporter family. Biochemistry. 47(48):12698-709.
Uchiyama, T., T. Fujita, H.J. Gukasyan, K.J. Kim, Z. Borok, E.D. Crandall, and V.H. Lee. (2008). Functional characterization and cloning of amino acid transporter B(0,+) (ATB0,+) in primary cultured rat pneumocytes. J. Cell. Physiol. 214: 645-654.
Vandenberg, R.J., K. Shaddick, and P. Ju. (2007). Molecular Basis for Substrate Discrimination by Glycine Transporters. J. Biol. Chem. 282: 14447-14453.
Vidyadhara, D.J., M. Somayaji, N. Wade, B. Yücel, H. Zhao, N. Shashaank, J. Ribaudo, J. Gupta, T.T. Lam, D. Sames, L.E. Greene, D.L. Sulzer, and S.S. Chandra. (2023). Dopamine transporter and synaptic vesicle sorting defects underlie auxilin-associated Parkinson''s disease. Cell Rep 42: 112231. [Epub: Ahead of Print]
Vilca, S., C. Wahlestedt, S. Izenwasser, R.R. Gainetdinov, and M. Pardo. (2023). Dopamine Transporter Knockout Rats Display Epigenetic Alterations in Response to Cocaine Exposure. Biomolecules 13:.
Vincenti, S., M. Castagna, A. Peres, and V.F. Sacchi. (2000). Substrate selectivity and pH dependence of KAAT1 expressed in Xenopus laevis oocytes. J. Membr. Biol. 174: 213-224.
Walline, C.C., D.E. Nichols, F.I. Carroll, and E.L. Barker. (2008). Comparative molecular field analysis using selectivity fields reveals residues in the third transmembrane helix of the serotonin transporter associated with substrate and antagonist recognition. J Pharmacol Exp Ther 325: 791-800.
Wang, H., A. Goehring, K.H. Wang, A. Penmatsa, R. Ressler, and E. Gouaux. (2013). Structural basis for action by diverse antidepressants on biogenic amine transporters. Nature 503: 141-145.
Wang, T., L. Shi, Q. Luo, Y. Wang, and H. Zhao. (2025). SLC6 transporters as pharmacological targets in depression: Molecular mechanisms and therapeutic strategies. Biochem Pharmacol 242: 117210. [Epub: Ahead of Print]
West, M., D. Park, J.R. Dodd, J. Kistler, and D.L. Christie. (2005). Purification and characterization of the creatine transporter expressed at high levels in HEK293 cells. Protein Expr Purif 41: 393-401.
Wobst, H.J., A. Viader, G. Muncipinto, R. Hollibaugh, D. van Kalken, C.T. Burkhart, S.M. Cantin, R.M. Bates, Y. Regimbald-Dumas, L. Gross, M.T. Antalek, J.E. Zweig, F. Wu, T.J. Rettenmaier, M.T. Labenski, N. Pullen, H.S. Blanchette, J.L. Henderson, H.H. Weng, T.A. Vaughn, D.G. Brown, J.P. Throup, and J.C. Barrish. (2024). SLC6A19 inhibition facilitates urinary neutral amino acid excretion and lowers plasma phenylalanine. JCI Insight 9:.
Wunderlich, J. (2022). Updated List of Transport Proteins in. Front Cell Infect Microbiol 12: 926541.
Xu, B., J. Liu, and W. Xue. (2025). Machine learning and molecular modeling based design of nanobodies targeting human serotonin transporter and receptor. Adv Protein Chem Struct Biol 147: 535-558.
Xu, L. and L.Y. Chen. (2021). Association of sigma-1 receptor with dopamine transporter attenuates the binding of methamphetamine via distinct helix-helix interactions. Chem Biol Drug Des. [Epub: Ahead of Print]
Xue, W., F. Yang, P. Wang, G. Zheng, Y. Chen, X. Yao, and F. Zhu. (2018). What Contributes to Serotonin-Norepinephrine Reuptake Inhibitors'' Dual-Targeting Mechanism? The Key Role of Transmembrane Domain 6 in Human Serotonin and Norepinephrine Transporters Revealed by Molecular Dynamics Simulation. ACS Chem Neurosci 9: 1128-1140.
Yamashita, A., Singh, S.K., Kawate, T., Jin, Y., and Gouaux, E. (2005). Crystal structure of a bacterial homologue of Na+/Cl--dependent neurotransmitter transporters. Nature 437: 215-223.
Yan, R., Y. Zhang, Y. Li, L. Xia, Y. Guo, and Q. Zhou. (2020). Structural basis for the recognition of SARS-CoV-2 by full-length human ACE2. Science 367: 1444-1448.
Yuan, X., J. Yin, C. Liu, X. Chen, M. Chen, Y. Wang, Z. Yang, Y. Wang, L. Jiang, N. Zhou, X. Wang, B. Liu, Z. Ma, K. Wang, H. Li, S. Zhang, Y. Shang, and M. Yang. (2025). Structural insights into the substrate uptake and inhibition of the human creatine transporter (hCRT). Proc. Natl. Acad. Sci. USA 122: e2426135122.
Zaia, K.A. and R.J. Reimer. (2009). Synaptic Vesicle Protein NTT4/XT1 (SLC6A17) Catalyzes Na+-coupled Neutral Amino Acid Transport. J. Biol. Chem. 284: 8439-8448.
Zapata A., B. Kivell, Y. Han, J.A. Javitch, E.A. Bolan, D. Kuraguntla, V. Jaligam, M. Oz, L.D. Jayanthi, D.J. Samuvel, S. Ramamoorthy, T.S. Shippenberg. (2007). Regulation of dopamine transporter function and cell surface expression by D3 dopamine receptors. J. Biol. Chem. 282: 35842-35854.
Zeppelin, T., L.K. Ladefoged, S. Sinning, X. Periole, and B. Schiøtt. (2018). A direct interaction of cholesterol with the dopamine transporter prevents its out-to-inward transition. PLoS Comput Biol 14: e1005907.
Zhang, X., Y. Xu, Q. Chen, C. Li, and Y.W. Zhang. (2025). Control of Conformational Transitions by the Conserved GXP Motif in the Fifth Transmembrane Domain of Neurotransmitter Sodium Symporters. Int J Mol Sci 26:.
Zhang, Y.W. and G. Rudnick. (2006). The cytoplasmic substrate permeation pathway of serotonin transporter.
J. Biol. Chem. 281: 36213-36220.
Zhang, Y.W., B.E. Turk, and G. Rudnick. (2016). Control of serotonin transporter phosphorylation by conformational state. Proc. Natl. Acad. Sci. USA 113: E2776-2783.
Zhang, Y.W., J. Gesmonde, S. Ramamoorthy, and G. Rudnick. (2007). Serotonin transporter phosphorylation by cGMP-dependent protein kinase is altered by a mutation associated with obsessive compulsive disorder. J. Neurosci. 27: 10878-10886.
Zhang, Y.W., S. Tavoulari, S. Sinning, A.A. Aleksandrova, L.R. Forrest, and G. Rudnick. (2018). Structural elements required for coupling ion and substrate transport in the neurotransmitter transporter homolog LeuT. Proc. Natl. Acad. Sci. USA 115: E8854-E8862.
Zhao, C. and S.Y. Noskov. (2013). The molecular mechanism of ion-dependent gating in secondary transporters. PLoS Comput Biol 9: e1003296.
Zhao, Y., D.S. Terry, L. Shi, M. Quick, H. Weinstein, S.C. Blanchard, and J.A. Javitch. (2011). Substrate-modulated gating dynamics in a Na+-coupled neurotransmitter transporter homologue. Nature 474: 109-113.
Zhao, Z., P.C. Wen, and E. Tajkhorshid. (2025). An Orchestrated Interaction Network at the Binding Site of Human SERT Enables the Serotonin Occlusion and Import. Biochemistry 64: 3652-3662.
Zhou, Y., E. Zomot, and B.I. Kanner. (2006). Identification of a lithium interaction site in the γ-aminobutyric acid (GABA) transporter GAT-1. J. Biol. Chem. 281: 22092-22099.
Zhou, Y., Z. Li, C. Chi, C. Li, M. Yang, and B. Liu. (2023). Identification of Hub Genes and Potential Molecular Pathogenesis in Substantia Nigra in Parkinson''s Disease via Bioinformatics Analysis. Parkinsons Dis 2023: 6755569.
Zhu, A., J. Huang, F. Kong, J. Tan, J. Lei, Y. Yuan, and C. Yan. (2023). Molecular basis for substrate recognition and transport of human GABA transporter GAT1. Nat Struct Mol Biol. [Epub: Ahead of Print]
Zomot, E., A. Bendahan, M. Quick, Y. Zhao, J.A. Javitch, and B.I. Kanner (2007). Mechanism of chloride interaction with neurotransmitter:sodium symporters. Nature 449: 726-730.